Organism: Homo sapiens

Subunits:
Chromodomain-helicase-DNA-binding protein 4 (CHD4, UniProt Q14839), EC 3.6.4.12. Component of the histone deacetylase NuRD complex which participates in the remodeling of chromatin by deacetylating histones.
Transcriptional repressor p66-beta (GATAD2B, UniProt Q8WXI9). Transcriptional repressor. Enhances MBD2-mediated repression. Efficient repression requires the presence of GATAD2A. Targets MBD3 to discrete loci in the nucleus. May play a role in synapse development.
Histone deacetylase 1 (HDAC1, UniProt Q13547), EC 3.5.1.98. Responsible for the deacetylation of lysine residues on the N-terminal part of the core histones (H2A, H2B, H3 and H4). Histone deacetylation gives a tag for epigenetic repression and plays an important role in transcriptional regulation, cell cycle progression and developmental events. Histone deacetylases act via the formation of large multiprotein complexes. Deacetylates SP proteins, SP1 and SP3, and regulates their function. Component of the BRG1-RB1-HDAC1 complex, which negatively regulates the CREST-mediated transcription in resting neurons. Upon calcium stimulation, HDAC1 is released from the complex and CREBBP is recruited, which facilitates transcriptional activation. Deacetylates TSHZ3 and regulates its transcriptional repressor activity. Deacetylates 'Lys-310' in RELA and thereby inhibits the transcriptional activity of NF-kappa-B. Deacetylates NR1D2 and abrogates the effect of KAT5-mediated relieving of NR1D2 transcription repression activity. Component of a RCOR/GFI/KDM1A/HDAC complex that suppresses, via histone deacetylase (HDAC) recruitment, a number of genes implicated in multilineage blood cell development. Involved in CIART-mediated transcriptional repression of the circadian transcriptional activator: CLOCK-ARNTL/BMAL1 heterodimer. Required for the transcriptional repression of circadian target genes, such as PER1, mediated by the large PER complex or CRY1 through histone deacetylation.
Histone deacetylase 2 (HDAC2, UniProt Q92769), EC 3.5.1.98. Forms transcriptional repressor complexes by associating with MAD, SIN3, YY1 and N-COR. Interacts in the late S-phase of DNA-replication with DNMT1 in the other transcriptional repressor complex composed of DNMT1, DMAP1, PCNA, CAF1. Deacetylates TSHZ3 and regulates its transcriptional repressor activity
Methyl-CpG-binding domain protein 2 (MBD2, UniProt Q9UBB5). Binds CpG islands in promoters where the DNA is methylated at position 5 of cytosine within CpG dinucleotides. Binds hemi-methylated DNA as well. Recruits histone deacetylases and DNA methyltransferases. Acts as transcriptional repressor and plays a role in gene silencing. Isoform 1 may enhance the activation of some unmethylated cAMP-responsive promoters. Reports about DNA demethylase activity of isoform 2 are contradictory
Methyl-CpG-binding domain protein 3 (MBD3, UniProt O95983). Acts as transcriptional repressor and plays a role in gene silencing. Does not bind to DNA by itself (PubMed:12124384). Binds to DNA with a preference for sites containing methylated CpG dinucleotides (in vitro). Binds to a lesser degree DNA containing unmethylated CpG dinucleotides (PubMed:24307175). Recruits histone deacetylases and DNA methyltransferases.
Metastasis-associated protein MTA2 (MTA2, UniProt O94776). May be involved in the regulation of gene expression as repressor and activator. The repression might be related to covalent modification of histone proteins.
Histone-binding protein RBBP4 (RBBP4, UniProt Q09028). Core histone-binding subunit that may target chromatin assembly factors, chromatin remodeling factors and histone deacetylases to their histone substrates in a manner that is regulated by nucleosomal DNA. Component of several complexes which regulate chromatin metabolism. These include the chromatin assembly factor 1 (CAF-1) complex, which is required for chromatin assembly following DNA replication and DNA repair; the core histone deacetylase (HDAC) complex, which promotes histone deacetylation and consequent transcriptional repression; the nucleosome remodeling and histone deacetylase complex (the NuRD complex), which promotes transcriptional repression by histone deacetylation and nucleosome remodeling; the PRC2/EED-EZH2 complex, which promotes repression of homeotic genes during development; and the NURF (nucleosome remodeling factor) complex.
Histone-binding protein RBBP7 (RBBP7, UniProt Q16576). Core histone-binding subunit that may target chromatin remodeling factors, histone acetyltransferases and histone deacetylases to their histone substrates in a manner that is regulated by nucleosomal DNA. Component of several complexes which regulate chromatin metabolism. These include the type B histone acetyltransferase (HAT) complex, which is required for chromatin assembly following DNA replication; the core histone deacetylase (HDAC) complex, which promotes histone deacetylation and consequent transcriptional repression; the nucleosome remodeling and histone deacetylase complex (the NuRD complex), which promotes transcriptional repression by histone deacetylation and nucleosome remodeling; and the PRC2/EED-EZH2 complex, which promotes repression of homeotic genes during development; and the NURF (nucleosome remodeling factor) complex.

Enzyme or complex: MeCP1 complex 2